MNXR103081: PPAP 18 0 18 2

Reaction: Dag hs 18 0 18 2 (MNXM146137) + phosphate (MNXM9) = Pa hs 18 0 18 2 (MNXM147254) + H2O (WATER)
Not balanced or not checked.

The same reaction in each source database:
- BiGG PPAP_18_0_18_2 (PPAP 18 0 18 2): Phosphate + Dag hs 18 0 18 2[c] = H2O H2O + Pa hs 18 0 18 2[c]
